UMP biosynthesis via salvage pathway in Chlamydia muridarum (strain MoPn / Nigg)

Class: Pyrimidine metabolism

Sub-pathway: UMP from uracil
Step 1 of 1: Uracil phosphoribosyltransferase, gene upp (TC_0833), UniProt Q9PJJ6, EC 2.4.2.9
  UMP + diphosphate = 5-phospho-alpha-D-ribose 1-diphosphate + uracil [RHEA:13017]
  Cofactors: Mg(2+)
  Regulation: Allosterically activated by GTP.
  Function: Catalyzes the conversion of uracil and 5-phospho-alpha-D-ribose 1-diphosphate (PRPP) to UMP and diphosphate.
